Type: protein
Organism: Homo sapiens

Targets:
1. [this protein] down-regulates the activity of OPRD1 by chemical inhibition. PMID 9686407
2. [this protein] down-regulates the activity of OPRM1 by chemical inhibition. PMID 9686407

Regulator: PPBP
Identifier: P02775
Protein name: Platelet basic protein